Reaction: S-Adenosyl-L-methionine + tRNA containing guanosine <-> S-Adenosyl-L-homocysteine + tRNA containing 2'-O-methylguanosine (SABIO-RK)

Thermus thermophilus: tRNA (guanosine18-2'-O)-methyltransferase (EC 2.1.1.34).
  S-Adenosyl-L-methionine + tRNA containing guanosine => S-Adenosyl-L-homocysteine + tRNA containing 2'-O-methylguanosine; rate law Michaelis-Menten; pH 7.6, 50 °C; Vmax 2.778e-06 mol s^-1 g^-1, concentration(unknown compound) 0.01 mg/ml, Km(S-Adenosyl-L-methionine) 1e-05 M, concentration(S-Adenosyl-L-methionine) 3.8e-05 M, concentration(tRNA containing guanosine) 7e-06 M
Thermus thermophilus: tRNA (guanosine18-2'-O)-methyltransferase (EC 2.1.1.34), trmH (Q5SM16). Source: Deep knot structure for construction of active site and cofactor binding site of tRNA modification enzyme (PMID 15062082).
  tRNA containing guanosine + S-Adenosyl-L-methionine => S-Adenosyl-L-homocysteine + tRNA containing 2'-O-methylguanosine
  tRNA containing guanosine + S-Adenosyl-L-methionine => tRNA containing 2'-O-methylguanosine + S-Adenosyl-L-homocysteine
  values for wildtype, pH 7.6, 50.0 °C: Km(S-Adenosyl-L-methionine) 1e-05 M
  values for mutant R41K, pH 7.6, 50.0 °C: Km(S-Adenosyl-L-methionine) 0.0003 M
  values for mutant T99A, pH 7.6, 50.0 °C: Km(S-Adenosyl-L-methionine) 1.7e-05 M
  values for mutant L101A, pH 7.6, 50.0 °C: Km(S-Adenosyl-L-methionine) 0.00013 M
  values for mutant V128A, pH 7.6, 50.0 °C: Km(S-Adenosyl-L-methionine) 1.4e-05 M
  values for mutant E124A, pH 7.6, 50.0 °C: Km(S-Adenosyl-L-methionine) 0.028 M
  values for mutant I142A, pH 7.6, 50.0 °C: Km(S-Adenosyl-L-methionine) 1e-05 M
  values for mutant M144A, pH 7.6, 50.0 °C: Km(S-Adenosyl-L-methionine) 0.00015 M
  values for mutant S150A, pH 7.6, 50.0 °C: Km(S-Adenosyl-L-methionine) 0.0017 M
  values for mutant L151A, pH 7.6, 50.0 °C: Km(S-Adenosyl-L-methionine) 5.6e-05 M
  values for mutant N152A, pH 7.6, 50.0 °C: Km(S-Adenosyl-L-methionine) 0.0008 M